Lipopolysaccharide biosynthesis in Albidiferax ferrireducens (strain ATCC BAA-621 / DSM 15236 / T118) (Rhodoferax ferrireducens)

Class: Bacterial outer membrane biogenesis

Member: 2-dehydro-3-deoxyphosphooctonate aldolase, gene kdsA (Rfer_2649), UniProt Q21V38, EC 2.5.1.55
  D-arabinose 5-phosphate + phosphoenolpyruvate + H2O = 3-deoxy-alpha-D-manno-2-octulosonate-8-phosphate + phosphate [RHEA:14053]
  Location: Cytoplasm
  Evidence for the pathway: by sequence model
Member: 3-deoxy-manno-octulosonate cytidylyltransferase, gene kdsB (Rfer_3157), UniProt Q21TN7, EC 2.7.7.38
  3-deoxy-alpha-D-manno-oct-2-ulosonate + CTP = CMP-3-deoxy-beta-D-manno-octulosonate + diphosphate [RHEA:23448]
  Location: Cytoplasm
  Evidence for the pathway: by sequence model
